Pathway figure: Canonical and non-canonical NFKB signaling pathways
Paper: Exploring major signaling cascades in melanomagenesis: a rationale route for targetted skin cancer therapy. Paola M. Dantonio, et al. Biosci Rep. 2018 Oct 31;38(5):BSR20180511. PMC6167501, Figure 5
Text mining of the figure suggests these Homo sapiens genes: CD40, LTBR, TRAF2, TRAF5, REL, RELB

Caption: The NF-κB cascade can be initiated by several types of receptors, which will trigger either the canonical or the non-canonical pathway. When the canonical pathway is initiated by receptors such as TNFR, the activated receptor interacts with associated proteins (TRAFs), which recruit RIP1 kinase to be phosphorylated by the receptor. This pathway culminates in the phosphorylation and activation of the IKK complex formed by scaffold protein NEMO, IKKα, and IKKβ. NF-κB dimers are conjugated with inhibitor IKB in the cytoplasm. IKK complex is responsible for phosphorylating IKB and therefore targetting it for degradation, releasing NF-κB to translocate into the nucleus and promote transcription of target genes by binding to the κB site in the DNA. The non-canonical pathway is initiated by other receptors, which relies on the activation of IKKα homodimer by the NF-κB inducing kinase (NIK), assisted by TRAF. p100:RelB, the most common NF-κB dimer in this pathway, is phosphorylated on the p100 subunit, which will be cleaved in its inhibitory domain and release active p52:RelB dimer to exert its nuclear functions. In melanoma, UV light exposure is one of the factors that might activate NF-κB by inducing cytokines that signals through this pathway to induce a pro-inflammatory response. Sustained activation of NF-κB also promotes the expression of anti-apoptotic genes, as well as invasion- and metastasis-related genes.
